Pathway figure: Novel signaling network as a critical rheostat for the biology and maintenance of the normal stem cell and the cancer-initiating cell
Paper: A novel signaling network as a critical rheostat for the biology and maintenance of the normal stem cell and the cancer-initiating cell. Keisuke Ito, et al. Curr Opin Genet Dev. ;19(1):51-59. PMC2677410, F2
Automatic matches of the figure's words to Homo sapiens gene names (unchecked): PTEN, TSC1, TSC2, PML, RHEB, MTOR

Caption: PML could regulate mTOR activity through nuclear Akt function, mTOR-Rheb interaction and PTEN localization [,,]. IRS and TSC is insulin receptor substrate and tuberous sclerosis complex, respectively.
